Relations of Homo sapiens ARL4D in PhosphoSitePlus, through Pathway Commons

ARL4D has its phosphorylation controlled by PAK1 [PMID 35857868].